Caption: . Study schema.
Paper: Pharmacodynamic and pharmacokinetic neoadjuvant study of hedgehog pathway inhibitor Sonidegib (LDE-225) in men with high-risk localized prostate cancer undergoing prostatectomy. Ashley E. Ross, et al. Oncotarget. 2017 Nov 28;8(61):104182-104192. PMC5732797, F4
Pathway figure: Pharmacodynamic and pharmacokinetic neoadjuvant study of hedgehog pathway inhibitor Sonidegib (LDE-225) in men with high-risk localized prostate cancer undergoing prostatectomy
